TLR2
Organism: Homo sapiens
Protein name: Toll-like receptor 2

Receptors in cell-cell communication lists:
- CD14 (Monocyte differentiation antigen CD14): listed by Cellinker (via LIANA)
- CD36 (Platelet glycoprotein 4): listed by Cellinker (via LIANA)